RRP4 (SGD:S000001111)
Organism: Saccharomyces cerevisiae S288C
Type: Gene Ontology causal activity model

Annotated activities:
- RRP4 acts in U4 snRNA 3'-end processing [mutant phenotype: PMID 10611222]
- RRP4 acts in nuclear-transcribed mRNA catabolic process [mutant phenotype: PMID 9482746]
- RRP4 acts in nuclear polyadenylation-dependent rRNA catabolic process [mutant phenotype: PMID 10465791]
- RRP4 acts in nuclear mRNA surveillance [genetic interaction: PMID 11586364]
- RRP4 has no recorded molecular function [no data found: GO_REF:0000015]
- RRP4 acts in poly(A)-dependent snoRNA 3'-end processing [mutant phenotype: PMID 10611222]
- RRP4 acts in exonucleolytic trimming to generate mature 3'-end of 5.8S rRNA from tricistronic rRNA transcript (SSU-rRNA, 5.8S rRNA, LSU-rRNA) [mutant phenotype: PMID 10508172]
- RRP4 acts in TRAMP-dependent tRNA surveillance pathway [direct assay: PMID 15828860]
Other statements:
- RRP4 (part of cytoplasmic exosome (RNase complex)) [direct assay: PMID 19046973]
- RRP4 (part of nuclear exosome (RNase complex)) [direct assay: PMID 19046973]
- cytoplasmic exosome (RNase complex)
- exonucleolytic trimming to generate mature 3'-end of 5.8S rRNA from tricistronic rRNA transcript (SSU-rRNA, 5.8S rRNA, LSU-rRNA)
- nuclear exosome (RNase complex)